PPT2 (Homo sapiens): relations recorded in Recon X
These relations were computed from reaction records, so a cited paper may support only one of the underlying steps.

PPT2 catalyses a step that follows the step catalysed by GRHPR [PMID 216417, 2537226, 2689175, 6252205, 9038835, 16753811].
PPT2 catalyses a step that precedes the step catalysed by BPGM [PMID 216417, 254224, 2537226, 6252205, 16753811, 28245076 and 1 more]; MIA3 [PMID 216417, 2537226, 6252205, 16753811]; PGAM1 [PMID 216417, 254224, 2537226, 6252205, 16753811, 28245076 and 1 more]; PGK1 [PMID 216417, 2537226, 6252205, 16753811]; PGK2 [PMID 216417, 2537226, 6252205, 16753811]; PHGDH [PMID 216417, 2537226, 6252205, 10713460, 16753811].
PPT2 controls consumption of D-glycerate [PMID 216417, 2537226, 6252205, 16753811].
PPT2 controls production of 3-phosphonato-D-glycerate(3-) [PMID 216417, 2537226, 6252205, 16753811].